NUDT22: innate immunity interactions
Curated in InnateDB. Organism: Homo sapiens.

- AES interacts with NUDT22 (physical association). two hybrid, PMID 25416956